Pathway: L-histidine biosynthesis
Organism: Bordetella parapertussis (strain 12822 / ATCC BAA-587 / NCTC 13253)

Class: Amino-acid biosynthesis

Sub-pathway: L-histidine from 5-phospho-alpha-D-ribose 1-diphosphate
Step 1 of 9: ATP phosphoribosyltransferase, gene hisG (BPP4266), UniProt Q7W2Y5, EC 2.4.2.17
  1-(5-phospho-beta-D-ribosyl)-ATP + diphosphate = 5-phospho-alpha-D-ribose 1-diphosphate + ATP [RHEA:18473]
  Location: Cytoplasm
  Function: Catalyzes the condensation of ATP and 5-phosphoribose 1-diphosphate to form N'-(5'-phosphoribosyl)-ATP (PR-ATP). Has a crucial role in the pathway because the rate of histidine biosynthesis seems to be controlled primarily by regulation of HisG enzymatic activity.
  Evidence for the pathway: by sequence model
Step 1 of 9: ATP phosphoribosyltransferase regulatory subunit, gene hisZ (BPP2845), UniProt Q7W6Q6
  Location: Cytoplasm
  Function: Required for the first step of histidine biosynthesis. May allow the feedback regulation of ATP phosphoribosyltransferase activity by histidine.
  Evidence for the pathway: by sequence model
Step 2 of 9: Phosphoribosyl-ATP pyrophosphatase, gene hisE (BPP4274), UniProt Q7W2X7, EC 3.6.1.31
  1-(5-phospho-beta-D-ribosyl)-ATP + H2O = 1-(5-phospho-beta-D-ribosyl)-5'-AMP + diphosphate + H(+) [RHEA:22828]
  Location: Cytoplasm
  Evidence for the pathway: by sequence model
Step 3 of 9: Phosphoribosyl-AMP cyclohydrolase, gene hisI (BPP4273), UniProt Q7W2X8, EC 3.5.4.19
  1-(5-phospho-beta-D-ribosyl)-5'-AMP + H2O = 1-(5-phospho-beta-D-ribosyl)-5-[(5-phospho-beta-D-ribosylamino)methylideneamino]imidazole-4-carboxamide [RHEA:20049]
  Cofactors: Mg(2+), Zn(2+)
  Location: Cytoplasm
  Evidence for the pathway: by sequence model
Step 4 of 9: 1-(5-phosphoribosyl)-5-[(5-phosphoribosylamino)methylideneamino] imidazole-4-carboxamide isomerase, gene hisA (BPP4271), UniProt Q7W2Y0, EC 5.3.1.16
  1-(5-phospho-beta-D-ribosyl)-5-[(5-phospho-beta-D-ribosylamino)methylideneamino]imidazole-4-carboxamide = 5-[(5-phospho-1-deoxy-D-ribulos-1-ylimino)methylamino]-1-(5-phospho-beta-D-ribosyl)imidazole-4-carboxamide [RHEA:15469]
  Location: Cytoplasm
  Evidence for the pathway: by sequence model
Step 5 of 9: Imidazole glycerol phosphate synthase subunit HisF, gene hisF (BPP4272), UniProt Q7W2X9, EC 4.3.2.10
  5-[(5-phospho-1-deoxy-D-ribulos-1-ylimino)methylamino]-1-(5-phospho-beta-D-ribosyl)imidazole-4-carboxamide + L-glutamine = D-erythro-1-(imidazol-4-yl)glycerol 3-phosphate + 5-amino-1-(5-phospho-beta-D-ribosyl)imidazole-4-carboxamide + L-glutamate + H(+) [RHEA:24793]
  Location: Cytoplasm
  Function: IGPS catalyzes the conversion of PRFAR and glutamine to IGP, AICAR and glutamate. The HisF subunit catalyzes the cyclization activity that produces IGP and AICAR from PRFAR using the ammonia provided by the HisH subunit.
  Evidence for the pathway: by sequence model
Step 5 of 9: Imidazole glycerol phosphate synthase subunit HisH, gene hisH (BPP4270), UniProt Q7W2Y1, EC 4.3.2.10, 3.5.1.2
  5-[(5-phospho-1-deoxy-D-ribulos-1-ylimino)methylamino]-1-(5-phospho-beta-D-ribosyl)imidazole-4-carboxamide + L-glutamine = D-erythro-1-(imidazol-4-yl)glycerol 3-phosphate + 5-amino-1-(5-phospho-beta-D-ribosyl)imidazole-4-carboxamide + L-glutamate + H(+) [RHEA:24793]
  L-glutamine + H2O = L-glutamate + NH4(+) [RHEA:15889]
  Location: Cytoplasm
  Function: IGPS catalyzes the conversion of PRFAR and glutamine to IGP, AICAR and glutamate. The HisH subunit catalyzes the hydrolysis of glutamine to glutamate and ammonia as part of the synthesis of IGP and AICAR. The resulting ammonia molecule is channeled to the active site of HisF.
  Evidence for the pathway: by sequence model
Step 6 of 9: Imidazoleglycerol-phosphate dehydratase, gene hisB (BPP4269), UniProt Q7W2Y2, EC 4.2.1.19
  D-erythro-1-(imidazol-4-yl)glycerol 3-phosphate = 3-(imidazol-4-yl)-2-oxopropyl phosphate + H2O [RHEA:11040]
  Location: Cytoplasm
  Evidence for the pathway: by sequence model
Step 7 of 9: Histidinol-phosphate aminotransferase 1, gene hisC1 (BPP2850), UniProt Q7W6Q1, EC 2.6.1.9
  L-histidinol phosphate + 2-oxoglutarate = 3-(imidazol-4-yl)-2-oxopropyl phosphate + L-glutamate [RHEA:23744]
  Cofactors: pyridoxal 5'-phosphate
Step 7 of 9: Histidinol-phosphate aminotransferase 2, gene hisC2 (BPP4268), UniProt Q7W2Y3, EC 2.6.1.9
  L-histidinol phosphate + 2-oxoglutarate = 3-(imidazol-4-yl)-2-oxopropyl phosphate + L-glutamate [RHEA:23744]
  Cofactors: pyridoxal 5'-phosphate
Step 9 of 9: Histidinol dehydrogenase, gene hisD (BPP4267), UniProt Q7W2Y4, EC 1.1.1.23
  L-histidinol + 2 NAD(+) + H2O = L-histidine + 2 NADH + 3 H(+) [RHEA:20641]
  Cofactors: Zn(2+)
  Evidence for the pathway: by sequence model
